OptFlux repository model iTZ479: Glucuronate Metabolism
Organism: Thermotoga maritima MSB8
5 reactions and 5 genes.

reaction | equation | compartment | EC | gene rule | PMID
glucuronate isomerase (D-glucuronate) | D-Glucuronate <=> D-Fructuronate | cytoplasm | 5.3.1.12 | TM_0064 | -
Mannonate oxidoreductase | D-Mannonate + NAD+ <=> D-Fructuronate + H+ + NADH | cytoplasm | 1.1.1.57 | TM_0068 | -
D-mannonate hydrolyase | D-Mannonate <=> 2-Dehydro-3-deoxy-D-gluconate + H2O | cytoplasm | - | TM_0069 | -
2-dehydro-3-deoxygluconokinase reversible | 2-Dehydro-3-deoxy-D-gluconate + ATP <=> 2-Dehydro-3-deoxy-D-gluconate 6-phosphate + ADP + H+ | cytoplasm | - | TM_0067 | -
2-dehydro-3-deoxy-phosphogluconate aldolase | 2-Dehydro-3-deoxy-D-gluconate 6-phosphate <=> Glyceraldehyde 3-phosphate + Pyruvate | cytoplasm | - | TM_0066 | -